Organism: Salmonella paratyphi A (strain ATCC 9150 / SARB42)

Sub-pathway: phosphatidylethanolamine from CDP-diacylglycerol
Step 2 of 2: Phosphatidylserine decarboxylase proenzyme, gene psd (SPA4165), UniProt Q5PLG9, EC 4.1.1.65
  a 1,2-diacyl-sn-glycero-3-phospho-L-serine + H(+) = a 1,2-diacyl-sn-glycero-3-phosphoethanolamine + CO2 [RHEA:20828]
  Cofactors: pyruvate
  Location: Cell membrane; Peripheral membrane protein
  Function: Catalyzes the formation of phosphatidylethanolamine (PtdEtn) from phosphatidylserine (PtdSer).
  Evidence for the pathway: by sequence model

Pathway: phosphatidylethanolamine biosynthesis (phospholipid metabolism) in Salmonella paratyphi A (strain ATCC 9150 / SARB42).
